Automatic matches of the figure's words to Homo sapiens gene names (unchecked): TNFSF11, WNT1, WNT2, WNT2B, WNT3, WNT3A, WNT4, WNT6, WNT7A, WNT7B, WNT8A, WNT8B, WNT9A, WNT9B, WNT10A, WNT10B, WNT11, WNT16, WNT5A, WNT5B, BTF3P11, TNFRSF11B, TNF, DKK1

Caption: Wnt signaling pathway. Wnt signaling stimulates OB differentiation from MSCs. Blockade of this pathway through DKK1 inhibits OB formation. Wnt signaling upregulates RANKL expression from OB precursors resulting in increased osteoclastic activity and bone resorption. Activation of Wnt pathway increases OPG production from OB which in turn downregulates RANKL-driven osteoclastogenesis.
Paper: Bone Disease in Multiple Myeloma: Pathophysiology and Management. Abdul Hameed, et al. Cancer Growth Metastasis. 2014;7:33-42. PMC4133035, F2
Pathway figure: Wnt signaling pathway
